A biochemical reaction

[Equation]
4-Methylmuconolactone <=> 3-Methylmuconolactone

[Compounds]
- 3-Methylmuconolactone (C04558, C7H8O4)
- 4-Methylmuconolactone (C04559, C7H8O4)

[Substrate-product pairs]
- 3-Methylmuconolactone / 4-Methylmuconolactone (RC01169)

[Pathways]
- Toluene degradation (map00623)
- Microbial metabolism in diverse environments (map01120)

The reaction described above: 4-carboxymethyl-4-methylbut-2-en-1,4-olide methylmutase
KEGG reaction R04510

[Enzymes]
- 4-carboxymethyl-4-methylbutenolide mutase (EC 5.4.99.14)

[Orthologs]
- 4-carboxymethyl-4-methylbutenolide mutase (mmlI, K29042)

[Comment]
- multi-step reaction (lactone-lyase x2)
- possibly intermediate (bislactone)

[Cross-references]
- RHEA: 19240
